Deoxyinosine catabolic process (Mouse)
GO-CAM causal activity model. Organism: Mus musculus.

Activities in causal order:
1. purine-nucleoside phosphorylase activity, enabled by Pnp [mutant phenotype, sequence orthology: PMID 11783524, PMID 6771276]
   part of: deoxyinosine catabolic process (primary output allantoin) [PMID 11783524, PMID 6771276]
   provides input for step 5 (Xdh hypoxanthine dehydrogenase activity) [mutant phenotype, sequence orthology: PMID 11783524, PMID 30936145, PMID 6771276]; step 2 (Xdh hypoxanthine oxidase activity) [mutant phenotype, sequence orthology: PMID 11783524, PMID 1619276, PMID 30936145, PMID 6771276]

2. hypoxanthine oxidase activity, enabled by Xdh [mutant phenotype, sequence orthology: GO_REF:0000008, PMID 30936145]
   part of: deoxyinosine catabolic process (primary output allantoin) [PMID 1619276, PMID 30936145]
   provides input for step 4 (Xdh xanthine oxidase activity) [mutant phenotype: PMID 30936145]; step 3 (Xdh xanthine oxidase activity) [direct assay, mutant phenotype, sequence orthology: GO_REF:0000008, PMID 12502743, PMID 1590774, PMID 29895374, PMID 30936145, PMID 8226898]

3. xanthine oxidase activity, enabled by Xdh [direct assay, mutant phenotype: PMID 12502743, PMID 1590774, PMID 29895374, PMID 30936145, PMID 8226898]
   part of: deoxyinosine catabolic process (primary output allantoin) [PMID 12502743, PMID 1590774, PMID 29895374, PMID 30936145, PMID 8226898]
   provides input for step 7 (Uox urate oxidase activity) [direct assay, mutant phenotype: PMID 12502743, PMID 1590774, PMID 29895374, PMID 30936145]

4. xanthine oxidase activity, enabled by Xdh [sequence orthology: GO_REF:0000008]
   occurs in: peroxisome [PMID 3443108]
   part of: deoxyinosine catabolic process (primary output allantoin) [PMID 1619276]
   provides input for step 7 (Uox urate oxidase activity) [direct assay: PMID 16462750]

5. hypoxanthine dehydrogenase activity, enabled by Xdh [mutant phenotype, sequence orthology: PMID 1619276, PMID 30936145]
   part of: deoxyinosine catabolic process (primary output allantoin) [PMID 1619276, PMID 30936145]
   provides input for step 6 (Xdh xanthine dehydrogenase activity) [direct assay, mutant phenotype, sequence orthology: PMID 1590774, PMID 1619276, PMID 29895374, PMID 30936145, PMID 8226898]

6. xanthine dehydrogenase activity, enabled by Xdh [direct assay, mutant phenotype: PMID 12502743, PMID 1590774, PMID 29895374, PMID 8226898]
   part of: deoxyinosine catabolic process (primary output allantoin) [PMID 12502743, PMID 1590774, PMID 29895374, PMID 8226898]
   provides input for step 7 (Uox urate oxidase activity) [direct assay, mutant phenotype: PMID 12502743, PMID 16462750, PMID 8226898]

7. urate oxidase activity, enabled by Uox [direct assay: PMID 16462750]
   occurs in: peroxisome [PMID 16462750]
   part of: deoxyinosine catabolic process (primary output allantoin) [PMID 16462750]
   provides input for step 8 (Urah hydroxyisourate hydrolase activity) [direct assay: PMID 16462750]

8. hydroxyisourate hydrolase activity, enabled by Urah [direct assay: PMID 16462750]
   occurs in: peroxisome [PMID 16462750]
   part of: deoxyinosine catabolic process (primary output allantoin) [PMID 16462750]
   provides input for step 9 (Urad 2-oxo-4-hydroxy-4-carboxy-5-ureidoimidazoline decarboxylase activity) [direct assay: PMID 16462750]

9. 2-oxo-4-hydroxy-4-carboxy-5-ureidoimidazoline decarboxylase activity, enabled by Urad [direct assay: PMID 16462750]
   occurs in: peroxisome [PMID 16462750]
   output: allantoin [PMID 16462750]
   part of: deoxyinosine catabolic process (primary output allantoin) [PMID 16462750]

Gene products: Pnp, Uox, Urad, Urah, Xdh